MNXR162729: Conversion of open acid form to lactone form of simvastatin

Reaction: diphosphate + H(+) + simvastatin + AMP = simvastatin hydroxy acid + ATP
Mass and charge balanced.

The same reaction in each source database:
- BiGG SMVLAChep (Conversion of open acid form to lactone form of simvastatin): AMP C10H12N5O7P + Diphosphate + Simvastatin lactone form = ATP C10H12N5O13P3 + Simvastatin dihydroxy acid form
- VMH SMVLAChep: ATP + simvastatin dihydroxy acid form => AMP + Diphosphate + simvastatin lactone form
